kukoamine A
organism not stated, Comparative Toxicogenomics Database, MeSH C096274

Interactions in context:
- kukoamine A inhibits the reaction [APP protein binds to APP protein] (PMID 31267354)
